# adhesion and hyphal regulator 1
KEGG ortholog K21388
Symbol: AHR1
